An enzyme

## Reaction
  ATP + L-fuculose = ADP + L-fuculose 1-phosphate

## Reactions in KEGG
  ATP + D-Ribulose <=> ADP + D-Ribulose 1-phosphate (R12695)
  ATP + L-Fuculose <=> ADP + L-Fuculose 1-phosphate (R03241)

## Substrates
  ATP; L-fuculose

## Products
  ADP; L-fuculose 1-phosphate

## Pathways
  Pentose and glucuronate interconversions (map00040)
  Fructose and mannose metabolism (map00051)
  Metabolic pathways (map01100)
  Microbial metabolism in diverse environments (map01120)

The enzyme described above: L-fuculokinase
EC 2.7.1.51
Class: Transferases > Transferring phosphorus-containing groups > Phosphotransferases with an alcohol group as acceptor
Systematic name: ATP:L-fuculose 1-phosphotransferase
Also called: L-fuculokinase (phosphorylating); L-fuculose kinase

## Orthologs
  L-fuculokinase (fucK, K00879): E. coli fucK

## History
  EC 2.7.1.51 created 1965

## References
  HEATH EC and GHALAMBOR MA. The metabolism of L-fucose. I. The purification and properties of L-fuculose kinase. J Biol Chem 237:2423-6 (1962) PMID:13905785
